MNXR149952: 14-demethyllanosterol,ferrocytochrome-b5:oxygen oxidoreductase (hydroxylating)

Reaction: 4,4-dimethyl-5alpha-cholesta-8,24-dien-3beta-ol (MNXM37116) + 6 Ferrocytochrome b5 (MNXM726616) + 3 O2 (MNXM735438) = 6 Ferricytochrome b5 (MNXM726598) + 4beta-methylzymosterol-4alpha-carboxylate (MNXM732410) + 4 H2O (WATER)
Not balanced or not checked.
Compounds:
- 4,4-dimethyl-5alpha-cholesta-8,24-dien-3beta-ol (MNXM37116; chebi:18364), C29H48O, charge 0, SMILES CC(C)=CCC[C@@H](C)[C@H]1CC[C@H]2C3=C(CC[C@]12C)[C@@]1(C)CC[C@H](O)C(C)(C)[C@@H]1CC3
- Ferrocytochrome b5 (MNXM726616; keggC:C00999)
- O2 (MNXM735438; chebi:15379), O2, charge 0, SMILES O=O
- Ferricytochrome b5 (MNXM726598; keggC:C00996)
- 4beta-methylzymosterol-4alpha-carboxylate (MNXM732410; chebi:64925), C29H45O3, charge -1, SMILES CC(C)=CCC[C@@H](C)[C@H]1CC[C@H]2C3=C(CC[C@]12C)[C@@]1(C)CC[C@H](O)[C@@](C)(C(=O)[O-])[C@@H]1CC3
- H2O (WATER; mnx:WATER), H2O, charge 0, SMILES [H]O[H]
EC numbers: 1.14.18.9 (4alpha-methylsterol monooxygenase)

The same reaction in each source database:
- KEGG R07509 (14-demethyllanosterol,ferrocytochrome-b5:oxygen oxidoreductase (hydroxylating)): 14-Demethyllanosterol + 6 Ferrocytochrome b5 + 3 Oxygen + 6 H+ <=> 4alpha-Methylzymosterol-4-carboxylate + 6 Ferricytochrome b5 + 4 H2O
